Organism: Homo sapiens

Regulation collected from pathway and interaction resources:
STAT6 (Signal transducer and activator of transcription 6) activates [this gene product] [SPIKE, Wang; PMID 17312100]
SPDEF (SAM pointed domain-containing Ets transcription factor) induces transcription of [this gene product] [TRRUST; PMID 19786015]

Intercellular roles and location: ecm, extracellular, ligand, secreted

Target: RETNLB
Identifier: Q9BQ08
Protein name: Resistin-like beta